MNXR129972: tyrosine--tRNA ligase

Reaction: diphosphate + L-beta-(5-Hydroxy-2-pyridyl)-alanyl-tRNATyr + AMP = L-beta-(5-Hydroxy-2-pyridyl)-alanine + ATP + a tRNATyr
Not balanced or not checked.
Compounds:
- diphosphate (MNXM11; chebi:33019), HO7P2, charge -3, SMILES [H]OP(=O)([O-])OP(=O)([O-])[O-]
- L-beta-(5-Hydroxy-2-pyridyl)-alanyl-tRNATyr (MNXM168101; sabiorkM:25768)
- AMP (MNXM728294; chebi:456215), C10H12N5O7P, charge -2, SMILES NC1=NC=NC2=C1N=CN2[C@@H]1O[C@H](COP(=O)([O-])[O-])[C@@H](O)[C@H]1O
- L-beta-(5-Hydroxy-2-pyridyl)-alanine (MNXM168100; sabiorkM:25769)
- ATP (MNXM3; chebi:30616), C10H12N5O13P3, charge -4, SMILES NC1=NC=NC2=C1N=CN2[C@@H]1O[C@H](COP(=O)([O-])OP(=O)([O-])OP(=O)([O-])[O-])[C@@H](O)[C@H]1O
- a tRNATyr (MNXM90668; metacycM:TYR-tRNAs), C28H34N11O21P3*, charge -3, SMILES [*]OP(=O)([O-])OC[C@H]1O[C@@H](N2C=CC(N)=NC2=O)[C@H](O)[C@@H]1OP(=O)([O-])OC[C@H]1O[C@@H](N2C=CC(N)=NC2=O)[C@H](O)[C@@H]1OP(=O)([O-])OC[C@H]1O[C@@H](N2C=NC3=C(N)N=CN=C32)[C@H](O)[C@@H]1O
EC numbers: 6.1.1.1 (tyrosine--tRNA ligase)

The same reaction in each source database:
- SABIO-RK 10714: ATP + tRNA(Tyr) + L-beta-(5-Hydroxy-2-pyridyl)-alanine = Diphosphate + AMP + L-beta-(5-Hydroxy-2-pyridyl)-alanyl-tRNATyr
